Curated chemical-gene interactions, Comparative Toxicogenomics Database
Organism: organism not stated

The compound results in decreased activity of protein:
- COMT (PMID 15292328)

Compound: OR486 (MeSH C057726)
